Organism: Lactobacillus sakei subsp. sakei 23K
Source: RegPrecise 3
Regulator type: RNA regulatory element
Size: 1 genes in 1 operons
Method: comparative genomics reconstruction; positions are relative to the first gene's start codon

Regulated operons:
- rpsO. Element: TCTGTTTAGCGACGT... at -70 (score 18.7). Genes: rpsO (LSA1066): SSU ribosomal protein S15p (S13e).

Regulon: S15 regulon
Biological process: Ribosome biogenesis
Regulator family: RF00114
Regulog: S15 - Lactobacillaceae
